Darsun syndrome
KEGG disease H00939
Also called: Neutropenia, severe congenital 4, autosomal recessive; G6PC3 deficiency
Category: Immune system disease

G6PC3 deficiency is a syndromic variant of severe congenital neutropenia associated by complex organ malformation. Patients often have cardiac defects such as atrial septal defects, an increased superficial venous marking, and urogenital malformations. In the absence of G6PC3, increased ER stress makes neutrophils prone to undergo apoptosis and leads to defective organ development.

[Genes]
- G6PC3 (glucose-6-phosphatase catalytic subunit 3)

[Classification]
- Human diseases in ICD-11 classification > 04 Diseases of the immune system > Immune system disorders involving white cell lineages > 4B00  Disorders of neutrophil number

[Cross-references]
- ICD-11: 4B00.00
- MeSH: C567260
- OMIM: 612541

[References]
- Boztug K et al. A syndrome with congenital neutropenia and mutations in G6PC3. N Engl J Med 360:32-43 (2009) doi:10.1056/NEJMoa0805051
- Boztug K and Klein C. Genetic etiologies of severe congenital neutropenia. Curr Opin Pediatr 23:21-6 (2011) doi:10.1097/MOP.0b013e32834262f8
- Klein C and Welte K. Genetic insights into congenital neutropenia. Clin Rev Allergy Immunol 38:68-74 (2010) doi:10.1007/s12016-009-8130-5
- Boztug K and Klein C. Novel genetic etiologies of severe congenital neutropenia. Curr Opin Immunol 21:472-80 (2009) doi:10.1016/j.coi.2009.09.003
- Klein C. Genetic defects in severe congenital neutropenia: emerging insights into life and death of human neutrophil granulocytes. Annu Rev Immunol 29:399-413 (2011) doi:10.1146/annurev-immunol-030409-101259
- Banka S et al. Mutations in the G6PC3 gene cause Dursun syndrome. Am J Med Genet A 152A:2609-11 (2010) doi:10.1002/ajmg.a.33615
